# PPP2CA-PPP2R1A complex

Organism: Homo sapiens
Source: CORUM
Purification: coimmunoprecipitation
Reference: PMID 12370081

Subunits (2):
- PPP2R1A (protein phosphatase 2 scaffold subunit Aalpha): Serine/threonine-protein phosphatase 2A 65 kDa regulatory subunit A alpha isoform
- PPP2CA (protein phosphatase 2 catalytic subunit alpha): Serine/threonine-protein phosphatase 2A catalytic subunit alpha isoform

Functions: enzyme regulator activity; regulation of catalytic activity
